Dsg2 (MGI:MGI:1196466)
GO-CAM causal activity model. Organism: Mus musculus.

Other statements:
- Dsg2 (located in desmosome (part of epidermis)) [direct assay: PMID 22274697]
- Dsg2 (located in desmosome (part of mouse)) [direct assay: PMID 9864371]
- Dsg2 (located in desmosome (part of skin)) [direct assay: PMID 15775979]
- Dsg2 (located in desmosome) [direct assay: PMID 12631242]